papA2 (Trehalose-2-sulfate acyltransferase PapA2, P9WIK7), Mycobacterium tuberculosis H37Rv
============================================================

Lipid metabolism enzyme curated in SwissLipids (SLP:000001029). Curated reactions: 1.

- hexadecanoyl-CoA + 2-O-sulfo-alpha,alpha-trehalose => 2-O-sulfo-2'-O-hexadecanoyl-alpha,alpha-trehalose + CoA [RHEA:44061]